OptFlux repository model iCyn731: Glycine, serine and threonine metabolism
Organism: an organism that the file does not name
14 reactions and 13 genes.
The model file names no subsystems; reactions are grouped by the subsystem or pathway that their identifiers have in BiGG, VMH, KEGG or MetaCyc, so a group may be only a fragment of its pathway.

1. ATP:L-homoserine O-phosphotransferase, EC 2.7.1.39
   ATP + L-Homoserine → H+ + ADP + O-Phospho-L-homoserine  (cytosol)
   Genes: Cyan7425_5245

2. O-Phospho-L-homoserine phospho-lyase (adding water), EC 4.2.3.1
   H2O + O-Phospho-L-homoserine → H+ + Phosphate + L-Threonine  (cytosol)
   Genes: (Cyan7425_4338) or (Cyan7425_5014)

3. L-threonine ammonia-lyase, EC 4.3.1.19
   L-Threonine → NH3 + 2-Oxobutyrate  (cytosol)
   Genes: Cyan7425_3269

4. L-Homoserine:NADP+ oxidoreductase, EC 1.1.1.3
   NADP + L-Homoserine ⇌ H+ + L-Aspartate4-semialdehyde + NADPH  (cytosol)
   Genes: Cyan7425_4262

5. L-Aspartate-4-semialdehyde:NADP+ oxidoreductase (phosphorylating), EC 1.2.1.11
   Phosphate + NADP + L-Aspartate4-semialdehyde ⇌ H+ + NADPH + 4-Phospho-L-aspartate  (cytosol)
   Genes: Cyan7425_4362

6. ATP:L-aspartate 4-phosphotransferase, EC 2.7.2.4
   L-Aspartate + ATP ⇌ ADP + 4-Phospho-L-aspartate  (cytosol)

7. rxn12191, EC 1.1.1.1
   NADP + Choline ⇌ H+ + NADPH + Betaine aldehyde  (cytosol)
   Genes: Cyan7425_4050

8. ATP:(R)-glycerate 3-phosphotransferase, EC 2.7.1.31
   ATP + Glycerate → ADP + 3-Phosphoglycerate  (cytosol)
   Genes: Cyan7425_0459

9. 3-Phospho-D-glycerate:NAD+ 2-oxidoreductase, EC 1.1.1.95
   NAD + 3-Phosphoglycerate ⇌ NADH + H+ + 3-Phosphonooxypyruvate  (cytosol)
   Genes: Cyan7425_3375

10. L-Cystathionine Lysteine-lyase (deaminating), EC 4.4.1.1
   H2O + Cytidine → NH3 + L-Cysteine + 2-Oxobutyrate  (cytosol)
   Genes: Cyan7425_1266

11. 5,10-Methylenetetrahydrofolate:glycine hydroxymethyltransferase, EC 2.1.2.1
   H2O + 5-10-Methylenetetrahydrofolate + Glycine ⇌ Tetrahydrofolate + L-Serine  (cytosol)
   Genes: Cyan7425_1678

12. L-Serine:glyoxylate aminotransferase, EC 2.6.1.45
   L-Serine + Glyoxalate ⇌ Glycine + Hydroxypyruvate  (cytosol)
   Genes: Cyan7425_0945

13. Aminoacetic acid:oxygen oxidoreductase (deaminating), EC 1.4.3.19
   H2O + O2 + Glycine → NH3 + H2O2 + Glyoxalate  (cytosol)
   Genes: Cyan7425_5036

14. L-serine ammonia-lyase, EC 4.3.1.19
   L-Serine ⇌ NH3 + Pyruvate  (cytosol)
   Genes: Cyan7425_3269

Genes: Cyan7425_4362, Cyan7425_1678, Cyan7425_4338, Cyan7425_5014, Cyan7425_3375, Cyan7425_5245, Cyan7425_4262, Cyan7425_4050, Cyan7425_0459, Cyan7425_0945, Cyan7425_1266, Cyan7425_5036, Cyan7425_3269